# mlrA regulon

Organism: Escherichia coli str. K-12 substr. MG1655
Source: Abasy Atlas

Activated targets (10):
- yhbE (b3184), conserved inner membrane protein: strong evidence
- rplU (b3186), 50S ribosomal subunit protein L21: strong evidence
- csgG (b1037), curli secretion channel: strong evidence
- cadC (b4133), CadC DNA-binding transcriptional activator: strong evidence
- rpmA (b3185), 50S ribosomal subunit protein L27: strong evidence
- csgF (b1038), curli assembly component: strong evidence
- csgE (b1039), curli transport specificity factor: strong evidence
- csgD (b1040), CsgD DNA-binding transcriptional dual regulator: strong evidence
- ibaG (b3190), predicted DNA-binding transcriptional regulator: strong evidence
- obgE (b3183), GTPase involved in chromosome partitioning and ribosome assembly: strong evidence

Regulator gene: b2127, DNA-binding transcriptional activator MlrA
